A drug group

Class:
- Immunological agent
- DG01753  Colony stimulating factor

Name of this drug group: Granulocyte colony stimulating factor (G-CSF)
KEGG drug group DG01781

Members:
- D03235  Filgrastim (USP/INN); Filgrastim (genetical recombination) (JP18); Filgrastim (genetical recombination) [Filgrastim biosimilar 1] (JAN); Filgrastim (genetical recombination) [Filgrastim biosimilar 2] (JAN); Filgrastim (genetical recombination) [Filgrastim biosimilar 3] (JAN)  <JP/US>
- D03247  Lenograstim (USAN/INN); Lenograstim (genetical recombination) (JP18)  <JP>
- D06889  Pegfilgrastim (USAN/INN); Pegfilgrastim (genetical recombination) (JAN); Pegfilgrastim (genetical recombination) [Pegfilgrastim biosimilar 1] (JAN)  <JP/US>
- D10242  Lipegfilgrastim (USAN)
- D10310  Balugrastim (USAN/INN)
- D11026  Pegteograstim (INN)
- D11986  Efbemalenograstim alfa (USAN/INN)  <US>
- D11188  Eflapegrastim (USAN/INN)  <US>
- D03245  Nartograstim (genetical recombination) (JAN); Nartograstim (INN)
- D05389  Pegnartograstim (USAN/INN)
- D10447  Pegbovigrastim (USAN/INN)
